hydroxycinnamate sugar acid ester biosynthesis (MetaCyc pathway; reactions matched in BKMS-react)

- glucarate O-hydroxycinnamoyltransferase (EC 2.3.1.131): D-glucarate + sinapoyl-CoA = 2-O-sinapoyl-D-glucarate + coenzyme A
   note: natural substrates
   ids: MetaCyc 2.3.1.131-RXN
-  (EC 2.3.1): 1-O-sinapoyl-beta-D-glucose + D-glucarate = 2-O-sinapoyl-D-glucarate + D-glucopyranose
   note: natural substrates
   ids: MetaCyc RXN-15361
- glucarolactone O-hydroxycinnamoyltransferase (EC 2.3.1.132): H+ + sinapoyl-CoA + D-glucaro-1,5-lactone = O-sinapoylglucarolactone + coenzyme A
   note: natural substrates
   ids: MetaCyc 2.3.1.132-RXN
Gene names in square brackets are Swiss-Prot proteins with that EC number.